One subsystem of Published model mus_musculus, a genome-scale metabolic model of an organism that the file does not name: 10 reactions.
The model file names no subsystems; reactions are grouped by the subsystem or pathway that their identifiers have in BiGG, VMH, KEGG or MetaCyc, so a group may be only a fragment of its pathway.

reaction | equation | compartment | EC | gene rule | PMID
R05916_c | UDP-N-acetyl-D-glucosamine + 1-Phosphatidyl-D-myo-inositol → UDP + (GlcNAc)1(Ino-P)1 | cytosol | - | - | -
R05917 | H2O + (GlcNAc)1(Ino-P)1 → Acetate + (GlcN)1(Ino-P)1 | cytosol | - | - | -
R05918_c | Palmitoyl-CoA + (GlcN)1(Ino-P)1 → (GlcN)1(Ino(acyl)-P)1 | cytosol | - | - | -
R05919_c | (GlcN)1(Ino(acyl)-P)1 + Dolichyl phosphate D-mannose → (GlcN)1(Ino(acyl)-P)1(Man)1 + Dolichyl phosphate | cytosol | - | - | -
R05920 | Phosphatidylethanolamine + (GlcN)1(Ino(acyl)-P)1(Man)1 → Diacylglycerol + (GlcN)1(Ino(acyl)-P)1(Man)1(EtN)1(P)1 | cytosol | - | - | -
R05921 | (GlcN)1(Ino(acyl)-P)1(Man)1(EtN)1(P)1 + Dolichyl phosphate D-mannose → (GlcN)1(Ino(acyl)-P)1(Man)2(EtN)1(P)1 + Dolichyl phosphate | cytosol | - | - | -
R05922_c | (GlcN)1(Ino(acyl)-P)1(Man)2(EtN)1(P)1 + Dolichyl phosphate D-mannose → (GlcN)1(Ino(acyl)-P)1(Man)3(EtN)1(P)1 + Dolichyl phosphate | cytosol | - | - | -
R08107 | Phosphatidylethanolamine + (GlcN)1(Ino(acyl)-P)1(Man)3(EtN)1(P)1 → Diacylglycerol + (GlcN)1(Ino(acyl)-P)1(Man)3(EtN)2(P)2 | cytosol | - | - | -
glycoprotein-phosphatidylinositol phosphatidohydrolase | H2O + (GlcN)1(Ino-P)1 → Phosphatidate + 6-(alpha-D-glucosaminyl)-1D-myo-inositol | cytosol | - | - | -
R05924 | Phosphatidylethanolamine + (GlcN)1(Ino(acyl)-P)1(Man)4(EtN)2(P)2 → Diacylglycerol + (GlcN)1(Ino(acyl)-P)1(Man)4(EtN)3(P)3 | cytosol | - | - | -

Subsystem: Glycosylphosphatidylinositol (GPI)-anchor biosynthesis